iYali: Reactions with no subsystem (part 5 of 5)
Organism: Yarrowia lipolytica
657 reactions and 181 genes.

526. 3-hydroxyacyl-CoA dehydrogenase (3-oxo-cis-hexadec-7-enoyl-CoA) (y002281), EC 1.1.1.n12, 4.2.1.119
   NAD + (R)-3-hydroxy-cis-hexadec-7-enoyl-CoA -> H+ + NADH + 3-oxo-cis-hexadec-7-enoyl-CoA  (peroxisome)
   Genes: YALI0E15378g
   Evidence: PMID 12697341
   Note: Reaction included due to bidirectional BLAST with S. cerevisiae gene, added by getModelFromHomology

527. 2-enoyl-CoA hydratase (3-hydroxy-cis-tetradec-5-enoyl-CoA) (y002265), EC 1.1.1.n12, 4.2.1.119
   H2O + trans-2,cis-5-tetradecadienoyl-CoA -> (R)-3-hydroxy-cis-tetradec-5-enoyl-CoA  (peroxisome)
   Genes: YALI0E15378g
   Evidence: PMID 12697341
   Note: Reaction included due to bidirectional BLAST with S. cerevisiae gene, added by getModelFromHomology

528. 3-hydroxyacyl-CoA dehydrogenase (3-oxo-cis-tetradec-5-enoyl-CoA) (y002282), EC 1.1.1.n12, 4.2.1.119
   NAD + (R)-3-hydroxy-cis-tetradec-5-enoyl-CoA -> H+ + NADH + 3-oxo-cis-tetradec-5-enoyl-CoA  (peroxisome)
   Genes: YALI0E15378g
   Evidence: PMID 12697341
   Note: Reaction included due to bidirectional BLAST with S. cerevisiae gene, added by getModelFromHomology

529. malonyl-CoA transport, cytoplasm-ER membrane (y003514)
   malonyl-CoA [cytoplasm] <-> malonyl-CoA [endoplasmic reticulum membrane]
   Note: Modeling reaction required for intercellular transport, gene unknown

530. lauroyl-CoA transport, cytoplasm-ER membrane (y003515)
   lauroyl-CoA [cytoplasm] <-> lauroyl-CoA [endoplasmic reticulum membrane]
   Note: Modeling reaction required for intercellular transport, gene unknown

531. myristoyl-CoA transport, cytoplasm-ER membrane (y003516)
   myristoyl-CoA [cytoplasm] <-> myristoyl-CoA [endoplasmic reticulum membrane]
   Note: Modeling reaction required for intercellular transport, gene unknown

532. palmitoyl-CoA transport, cytoplasm-ER membrane (y003517)
   palmitoyl-CoA [cytoplasm] <-> palmitoyl-CoA [endoplasmic reticulum membrane]
   Note: Modeling reaction required for intercellular transport, gene unknown

533. palmitoleoyl-CoA transport, cytoplasm-ER membrane (y003518)
   palmitoleoyl-CoA [cytoplasm] <-> palmitoleoyl-CoA [endoplasmic reticulum membrane]
   Note: Modeling reaction required for intercellular transport, gene unknown

534. stearoyl-CoA transport, cytoplasm-ER membrane (y003519)
   stearoyl-CoA [cytoplasm] <-> stearoyl-CoA [endoplasmic reticulum membrane]
   Note: Modeling reaction required for intercellular transport, gene unknown

535. oleoyl-CoA transport, cytoplasm-ER membrane (y003520)
   oleoyl-CoA [cytoplasm] <-> oleoyl-CoA [endoplasmic reticulum membrane]
   Note: Modeling reaction required for intercellular transport, gene unknown

536. H+ transport, cytoplasm-ER membrane (y003525)
   H+ [cytoplasm] <-> H+ [endoplasmic reticulum membrane]
   Note: Modeling reaction required for intercellular transport, gene unknown

537. H2O transport, cytoplasm-ER membrane (y003526)
   H2O [cytoplasm] <-> H2O [endoplasmic reticulum membrane]
   Note: Modeling reaction required for intercellular transport, gene unknown

538. CO2 transport, cytoplasm-ER membrane (y003527)
   carbon dioxide [cytoplasm] <-> carbon dioxide [endoplasmic reticulum membrane]
   Note: Modeling reaction required for intercellular transport, gene unknown

539. coenzyme A transport, cytoplasm-ER membrane (y003528)
   coenzyme A [cytoplasm] <-> coenzyme A [endoplasmic reticulum membrane]
   Note: Modeling reaction required for intercellular transport, gene unknown

540. NADPH transport, cytoplasm-ER membrane (y003529)
   NADPH [cytoplasm] <-> NADPH [endoplasmic reticulum membrane]
   Note: Modeling reaction required for intercellular transport, gene unknown

541. NADP(+) transport, cytoplasm-ER membrane (y003530)
   NADP(+) [cytoplasm] <-> NADP(+) [endoplasmic reticulum membrane]
   Note: Modeling reaction required for intercellular transport, gene unknown

542. O2 transport, cytoplasm-ER membrane (y003531)
   oxygen [cytoplasm] <-> oxygen [endoplasmic reticulum membrane]
   Note: Modeling reaction required for intercellular transport, gene unknown

543. NADH transport, cytoplasm-ER membrane (y003532)
   NADH [cytoplasm] <-> NADH [endoplasmic reticulum membrane]
   Note: Modeling reaction required for intercellular transport, gene unknown

544. NAD transport, cytoplasm-ER membrane (y003533)
   NAD [cytoplasm] <-> NAD [endoplasmic reticulum membrane]
   Note: Modeling reaction required for intercellular transport, gene unknown

545. glycerol 3-phosphate transport, cytoplasm-ER membrane (y003534)
   glycerol 3-phosphate [cytoplasm] <-> glycerol 3-phosphate [endoplasmic reticulum membrane]
   Note: Modeling reaction required for intercellular transport, gene unknown

546. diphosphate transport, cytoplasm-ER membrane (y003536)
   diphosphate [cytoplasm] <-> diphosphate [endoplasmic reticulum membrane]
   Note: Modeling reaction required for intercellular transport, gene unknown

547. phosphate transport, cytoplasm-ER membrane (y003537)
   phosphate [cytoplasm] <-> phosphate [endoplasmic reticulum membrane]
   Note: Modeling reaction required for intercellular transport, gene unknown

548. CTP transport, cytoplasm-ER membrane (y003538)
   CTP [cytoplasm] <-> CTP [endoplasmic reticulum membrane]
   Note: Modeling reaction required for intercellular transport, gene unknown

549. CMP transport, cytoplasm-ER membrane (y003540)
   CMP [cytoplasm] <-> CMP [endoplasmic reticulum membrane]
   Note: Modeling reaction required for intercellular transport, gene unknown

550. CDP-ethanolamine transport, cytoplasm-ER membrane (y003541)
   CDP-ethanolamine [cytoplasm] <-> CDP-ethanolamine [endoplasmic reticulum membrane]
   Note: Modeling reaction required for intercellular transport, gene unknown

551. CDP-choline transport, cytoplasm-ER membrane (y003542)
   CDP-choline [cytoplasm] <-> CDP-choline [endoplasmic reticulum membrane]
   Note: Modeling reaction required for intercellular transport, gene unknown

552. ATP transport, cytoplasm-ER membrane (y003543)
   ATP [cytoplasm] <-> ATP [endoplasmic reticulum membrane]
   Note: Modeling reaction required for intercellular transport, gene unknown

553. AMP transport, cytoplasm-ER membrane (y003544)
   AMP [cytoplasm] <-> AMP [endoplasmic reticulum membrane]
   Note: Modeling reaction required for intercellular transport, gene unknown

554. lauroyl-CoA transport, cytoplasm-lipid particle (y003575)
   lauroyl-CoA [cytoplasm] <-> lauroyl-CoA [lipid particle]
   Note: Modeling reaction required for intercellular transport, gene unknown

555. myristoyl-CoA transport, cytoplasm-lipid particle (y003576)
   myristoyl-CoA [cytoplasm] <-> myristoyl-CoA [lipid particle]
   Note: Modeling reaction required for intercellular transport, gene unknown

556. palmitoyl-CoA transport, cytoplasm-lipid particle (y003577)
   palmitoyl-CoA [cytoplasm] <-> palmitoyl-CoA [lipid particle]
   Note: Modeling reaction required for intercellular transport, gene unknown

557. palmitoleoyl-CoA transport, cytoplasm-lipid particle (y003578)
   palmitoleoyl-CoA [cytoplasm] <-> palmitoleoyl-CoA [lipid particle]
   Note: Modeling reaction required for intercellular transport, gene unknown

558. stearoyl-CoA transport, cytoplasm-lipid particle (y003579)
   stearoyl-CoA [cytoplasm] <-> stearoyl-CoA [lipid particle]
   Note: Modeling reaction required for intercellular transport, gene unknown

559. oleoyl-CoA transport, cytoplasm-lipid particle (y003580)
   oleoyl-CoA [cytoplasm] <-> oleoyl-CoA [lipid particle]
   Note: Modeling reaction required for intercellular transport, gene unknown

560. glycerol 3-phosphate transport, cytoplasm-lipid particle (y003581)
   glycerol 3-phosphate [cytoplasm] <-> glycerol 3-phosphate [lipid particle]
   Note: Modeling reaction required for intercellular transport, gene unknown

561. NADPH transport, cytoplasm-lipid particle (y003583)
   NADPH [cytoplasm] <-> NADPH [lipid particle]
   Note: Modeling reaction required for intercellular transport, gene unknown

562. NADP(+) transport, cytoplasm-lipid particle (y003584)
   NADP(+) [cytoplasm] <-> NADP(+) [lipid particle]
   Note: Modeling reaction required for intercellular transport, gene unknown

563. ATP transport, cytoplasm-lipid particle (y003585)
   ATP [cytoplasm] <-> ATP [lipid particle]
   Note: Modeling reaction required for intercellular transport, gene unknown

564. AMP transport, cytoplasm-lipid particle (y003586)
   AMP [cytoplasm] <-> AMP [lipid particle]
   Note: Modeling reaction required for intercellular transport, gene unknown

565. diphosphate transport, cytoplasm-lipid particle (y003587)
   diphosphate [cytoplasm] <-> diphosphate [lipid particle]
   Note: Modeling reaction required for intercellular transport, gene unknown

566. H2O transport, cytoplasm-lipid particle (y003596)
   H2O [cytoplasm] <-> H2O [lipid particle]
   Note: Modeling reaction required for intercellular transport, gene unknown

567. glycerol transport, lipid particle-cytoplasm (y003597)
   glycerol [lipid particle] <-> glycerol [cytoplasm]
   Note: Modeling reaction required for intercellular transport, gene unknown

568. glycerol transport via channel (y001172)
   glycerol [cytoplasm] -> glycerol [extracellular]
   Genes: YALI0E05665g or YALI0F00462g
   Note: Reaction included due to orthology with S. cerevisiae gene, added by getModelFromHomology

569. glycerol transport (y001171)
   glycerol [extracellular] + H+ [extracellular] -> glycerol [cytoplasm] + H+ [cytoplasm]
   Genes: YALI0E30283g
   Evidence: PMID 15703210, 21623372
   Note: Reaction included due to orthology and bidirectional BLAST with S. cerevisiae gene, added by getModelFromHomology

570. glycerol transport, mm - cy (y300079)
   glycerol [mitochondrial membrane] <-> glycerol [cytoplasm]
   Note: Added via addRxnsGenesMets()

571. ATP transport, cytoplasm-cell envelope (y003601)
   ATP [cytoplasm] <-> ATP [cell envelope]
   Note: Modeling reaction required for intercellular transport, gene unknown

572. ADP transport, cytoplasm-cell envelope (y003602)
   ADP [cytoplasm] <-> ADP [cell envelope]
   Note: Modeling reaction required for intercellular transport, gene unknown

573. H+ transport, cytoplasm-cell envelope (y003603)
   H+ [cytoplasm] <-> H+ [cell envelope]
   Note: Modeling reaction required for intercellular transport, gene unknown

574. H2O transport, cytoplasm-cell envelope (y003604)
   H2O [cytoplasm] <-> H2O [cell envelope]
   Note: Modeling reaction required for intercellular transport, gene unknown

575. phosphate transport, cytoplasm-cell envelope (y003605)
   phosphate [cytoplasm] <-> phosphate [cell envelope]
   Note: Modeling reaction required for intercellular transport, gene unknown

576. icosanoyl-CoA transport, cell envelope-cytoplasm (y003612)
   icosanoyl-CoA [cell envelope] <-> icosanoyl-CoA [cytoplasm]
   Note: Modeling reaction required for intercellular transport, gene unknown

577. icosanoyl-CoA transport, cytoplasm-ER membrane (y003521)
   icosanoyl-CoA [cytoplasm] <-> icosanoyl-CoA [endoplasmic reticulum membrane]
   Note: Modeling reaction required for intercellular transport, gene unknown

578. tetracosanoyl-CoA transport, cell envelope-cytoplasm (y003614)
   tetracosanoyl-CoA [cell envelope] <-> tetracosanoyl-CoA [cytoplasm]
   Note: Modeling reaction required for intercellular transport, gene unknown

579. tetracosanoyl-CoA transport (y002063)
   tetracosanoyl-CoA [cytoplasm] <-> tetracosanoyl-CoA [endoplasmic reticulum]
   Note: Modeling reaction required for intercellular transport, gene unknown

580. tetracosanoyl-CoA transport, cytoplasm-ER membrane (y003523)
   tetracosanoyl-CoA [cytoplasm] <-> tetracosanoyl-CoA [endoplasmic reticulum membrane]
   Note: Modeling reaction required for intercellular transport, gene unknown

581. tetracosanoyl-CoA transport, lipid particle-cytoplasm (y003599)
   tetracosanoyl-CoA [lipid particle] <-> tetracosanoyl-CoA [cytoplasm]
   Note: Modeling reaction required for intercellular transport, gene unknown

582. hexacosanoyl-CoA transport, cell envelope-cytoplasm (y003615)
   hexacosanoyl-CoA [cell envelope] <-> hexacosanoyl-CoA [cytoplasm]
   Note: Modeling reaction required for intercellular transport, gene unknown

583. hexacosanoyl-CoA transport (y001833)
   hexacosanoyl-CoA [cytoplasm] <-> hexacosanoyl-CoA [endoplasmic reticulum]
   Note: Modeling reaction required for intercellular transport, gene unknown

584. hexacosanoyl-CoA transport, cytoplasm-ER membrane (y003524)
   hexacosanoyl-CoA [cytoplasm] <-> hexacosanoyl-CoA [endoplasmic reticulum membrane]
   Note: Modeling reaction required for intercellular transport, gene unknown

585. hexacosanoyl-CoA transport, lipid particle-cytoplasm (y003600)
   hexacosanoyl-CoA [lipid particle] <-> hexacosanoyl-CoA [cytoplasm]
   Note: Modeling reaction required for intercellular transport, gene unknown

586. H2O transport, cytoplasm-vacuolar membrane (y003648)
   H2O [cytoplasm] <-> H2O [vacuolar membrane]
   Note: Modeling reaction required for intercellular transport, gene unknown

587. phosphate transport, cytoplasm-vacuolar membrane (y003649)
   phosphate [cytoplasm] <-> phosphate [vacuolar membrane]
   Note: Modeling reaction required for intercellular transport, gene unknown

588. H+ transport, cytoplasm-vacuolar membrane (y003650)
   H+ [cytoplasm] <-> H+ [vacuolar membrane]
   Note: Modeling reaction required for intercellular transport, gene unknown

589. ATP transport, cytoplasm-vacuolar membrane (y003651)
   ATP [cytoplasm] <-> ATP [vacuolar membrane]
   Note: Modeling reaction required for intercellular transport, gene unknown

590. ADP transport, cytoplasm-vacuolar membrane (y003652)
   ADP [cytoplasm] <-> ADP [vacuolar membrane]
   Note: Modeling reaction required for intercellular transport, gene unknown

591. carbon dioxide transport, cytoplasm-vacuolar membrane (y003653)
   carbon dioxide [cytoplasm] <-> carbon dioxide [vacuolar membrane]
   Note: Modeling reaction required for intercellular transport, gene unknown

592. H2O transport, cytoplasm-Golgi membrane (y003662)
   H2O [cytoplasm] <-> H2O [Golgi membrane]
   Note: Modeling reaction required for intercellular transport, gene unknown

593. phosphate transport, cytoplasm-Golgi membrane (y003663)
   phosphate [cytoplasm] <-> phosphate [Golgi membrane]
   Note: Modeling reaction required for intercellular transport, gene unknown

594. H+ transport, cytoplasm-Golgi membrane (y003664)
   H+ [cytoplasm] <-> H+ [Golgi membrane]
   Note: Modeling reaction required for intercellular transport, gene unknown

595. carbon dioxide transport, cytoplasm-Golgi membrane (y003665)
   carbon dioxide [cytoplasm] <-> carbon dioxide [Golgi membrane]
   Note: Modeling reaction required for intercellular transport, gene unknown

596. ATP transport, cytoplasm-Golgi membrane (y003666)
   ATP [cytoplasm] <-> ATP [Golgi membrane]
   Note: Modeling reaction required for intercellular transport, gene unknown

597. ADP transport, cytoplasm-Golgi membrane (y003667)
   ADP [cytoplasm] <-> ADP [Golgi membrane]
   Note: Modeling reaction required for intercellular transport, gene unknown

598. H2O transport, cytoplasm-mitochondrial membrane (y003668)
   H2O [cytoplasm] <-> H2O [mitochondrial membrane]
   Note: Modeling reaction required for intercellular transport, gene unknown

599. carbon dioxide transport, cytoplasm-mitochondrial membrane (y003669)
   carbon dioxide [cytoplasm] <-> carbon dioxide [mitochondrial membrane]
   Note: Modeling reaction required for intercellular transport, gene unknown

600. palmitoleoyl-CoA transport, cytoplasm-mitochondrial membrane (y003670)
   palmitoleoyl-CoA [cytoplasm] <-> palmitoleoyl-CoA [mitochondrial membrane]
   Note: Modeling reaction required for intercellular transport, gene unknown

601. oleoyl-CoA transport, cytoplasm-mitochondrial membrane (y003671)
   oleoyl-CoA [cytoplasm] <-> oleoyl-CoA [mitochondrial membrane]
   Note: Modeling reaction required for intercellular transport, gene unknown

602. coenzyme A transport, mitochondrial membrane-cytoplasm (y003680)
   coenzyme A [mitochondrial membrane] <-> coenzyme A [cytoplasm]
   Note: Modeling reaction required for intercellular transport, gene unknown

603. ergosteryl palmitoleate transport, ER membrane-lipid particle (y003721)
   ergosteryl palmitoleate [endoplasmic reticulum membrane] <-> ergosteryl palmitoleate [lipid particle]
   Note: Modeling reaction required for intercellular transport, gene unknown

604. ergosteryl oleate transport, ER membrane-lipid particle (y003722)
   ergosteryl oleate [endoplasmic reticulum membrane] <-> ergosteryl oleate [lipid particle]
   Note: Modeling reaction required for intercellular transport, gene unknown

605. episteryl palmitoleate transport, ER membrane-lipid particle (y003723)
   episteryl palmitoleate [endoplasmic reticulum membrane] <-> episteryl palmitoleate [lipid particle]
   Note: Modeling reaction required for intercellular transport, gene unknown

606. episteryl ester hydrolase (16:1), lipid particle (y003254), EC 3.1.1.13
   H2O + episteryl palmitoleate -> H+ + palmitoleate + episterol  (lipid particle)
   Genes: YALI0E00528g or YALI0E32035g
   Evidence: PMID 16835446
   Note: Reaction included due to orthology and bidirectional BLAST with S. cerevisiae gene, added by getModelFromHomology

607. episteryl oleate transport, ER membrane-lipid particle (y003724)
   episteryl oleate [endoplasmic reticulum membrane] <-> episteryl oleate [lipid particle]
   Note: Modeling reaction required for intercellular transport, gene unknown

608. episteryl ester hydrolase (18:1), lipid particle (y003255), EC 3.1.1.13
   H2O + episteryl oleate -> H+ + oleate + episterol  (lipid particle)
   Genes: YALI0E00528g or YALI0E32035g
   Evidence: PMID 16835446
   Note: Reaction included due to orthology and bidirectional BLAST with S. cerevisiae gene, added by getModelFromHomology

609. fecosteryl palmitoleate transport, ER membrane-lipid particle (y003725)
   fecosteryl palmitoleate [endoplasmic reticulum membrane] <-> fecosteryl palmitoleate [lipid particle]
   Note: Modeling reaction required for intercellular transport, gene unknown

610. fecosteryl ester hydrolase (16:1), lipid particle (y003256), EC 3.1.1.13
   H2O + fecosteryl palmitoleate -> fecosterol + H+ + palmitoleate  (lipid particle)
   Genes: YALI0E00528g or YALI0E32035g
   Evidence: PMID 16835446
   Note: Reaction included due to orthology and bidirectional BLAST with S. cerevisiae gene, added by getModelFromHomology

611. fecosteryl oleate transport, ER membrane-lipid particle (y003726)
   fecosteryl oleate [endoplasmic reticulum membrane] <-> fecosteryl oleate [lipid particle]
   Note: Modeling reaction required for intercellular transport, gene unknown

612. fecosteryl ester hydrolase (18:1), lipid particle (y003257), EC 3.1.1.13
   H2O + fecosteryl oleate -> fecosterol + H+ + oleate  (lipid particle)
   Genes: YALI0E00528g or YALI0E32035g
   Evidence: PMID 16835446
   Note: Reaction included due to orthology and bidirectional BLAST with S. cerevisiae gene, added by getModelFromHomology

613. lanosteryl palmitoleate transport, ER membrane-lipid particle (y003727)
   lanosteryl palmitoleate [endoplasmic reticulum membrane] <-> lanosteryl palmitoleate [lipid particle]
   Note: Modeling reaction required for intercellular transport, gene unknown

614. lanosteryl ester hydrolase (16:1), lipid particle (y003258), EC 3.1.1.13
   H2O + lanosteryl palmitoleate -> H+ + palmitoleate + lanosterol  (lipid particle)
   Genes: YALI0E00528g or YALI0E32035g
   Evidence: PMID 16835446
   Note: Reaction included due to orthology and bidirectional BLAST with S. cerevisiae gene, added by getModelFromHomology

615. lanosteryl oleate transport, ER membrane-lipid particle (y003728)
   lanosteryl oleate [endoplasmic reticulum membrane] <-> lanosteryl oleate [lipid particle]
   Note: Modeling reaction required for intercellular transport, gene unknown

616. lanosteryl ester hydrolase (18:1), lipid particle (y003259), EC 3.1.1.13
   H2O + lanosteryl oleate -> H+ + oleate + lanosterol  (lipid particle)
   Genes: YALI0E00528g or YALI0E32035g
   Evidence: PMID 16835446
   Note: Reaction included due to orthology and bidirectional BLAST with S. cerevisiae gene, added by getModelFromHomology

617. zymosteryl palmitoleate transport, ER membrane-lipid particle (y003729)
   zymosteryl palmitoleate [endoplasmic reticulum membrane] <-> zymosteryl palmitoleate [lipid particle]
   Note: Modeling reaction required for intercellular transport, gene unknown

618. zymosteryl ester hydrolase (16:1), lipid particle (y003260), EC 3.1.1.13
   H2O + zymosteryl palmitoleate -> H+ + zymosterol + palmitoleate  (lipid particle)
   Genes: YALI0E00528g or YALI0E32035g
   Evidence: PMID 16835446
   Note: Reaction included due to orthology and bidirectional BLAST with S. cerevisiae gene, added by getModelFromHomology

619. zymosterol transport, ER membrane-lipid particle (y003720)
   zymosterol [endoplasmic reticulum membrane] <-> zymosterol [lipid particle]
   Note: Modeling reaction required for intercellular transport, gene unknown

620. zymosteryl oleate transport, ER membrane-lipid particle (y003730)
   zymosteryl oleate [endoplasmic reticulum membrane] <-> zymosteryl oleate [lipid particle]
   Note: Modeling reaction required for intercellular transport, gene unknown

621. zymosteryl ester hydrolase (18:1), lipid particle (y003261), EC 3.1.1.13
   H2O + zymosteryl oleate -> H+ + zymosterol + oleate  (lipid particle)
   Genes: YALI0E00528g or YALI0E32035g
   Evidence: PMID 16835446
   Note: Reaction included due to orthology and bidirectional BLAST with S. cerevisiae gene, added by getModelFromHomology

622. lignoceric acid transport, cell envelope-ER membrane (y003901)
   lignoceric acid [cell envelope] <-> lignoceric acid [endoplasmic reticulum membrane]
   Note: Modeling reaction required for intercellular transport, gene unknown

623. fatty-acid--CoA ligase (lignoceric acid), ER membrane (y002214)
   coenzyme A + ATP + lignoceric acid -> tetracosanoyl-CoA + AMP + diphosphate  (endoplasmic reticulum membrane)
   Genes: YALI0E16016g
   Evidence: PMID 22345606
   Note: Reaction included due to orthology and bidirectional BLAST with S. cerevisiae gene, added by getModelFromHomology

624. lignoceric acid transport, ER membrane-lipid particle (y003683)
   lignoceric acid [endoplasmic reticulum membrane] <-> lignoceric acid [lipid particle]
   Note: Modeling reaction required for intercellular transport, gene unknown

625. fatty-acid--CoA ligase (lignoceric acid), lipid particle (y002217)
   coenzyme A + ATP + lignoceric acid -> diphosphate + AMP + tetracosanoyl-CoA  (lipid particle)
   Genes: YALI0E16016g
   Evidence: PMID 22345606
   Note: Reaction included due to orthology and bidirectional BLAST with S. cerevisiae gene, added by getModelFromHomology

626. lignoceric acid transport, ER membrane-ER (y003937)
   lignoceric acid [endoplasmic reticulum membrane] <-> lignoceric acid [endoplasmic reticulum]
   Note: Modeling reaction required for intercellular transport, gene unknown

627. cerotic acid transport, cell envelope-ER membrane (y003902)
   cerotic acid [cell envelope] <-> cerotic acid [endoplasmic reticulum membrane]
   Note: Modeling reaction required for intercellular transport, gene unknown

628. fatty-acid--CoA ligase (cerotic acid), ER membrane (y002215)
   coenzyme A + ATP + cerotic acid -> hexacosanoyl-CoA + AMP + diphosphate  (endoplasmic reticulum membrane)
   Genes: YALI0E16016g
   Evidence: PMID 22345606
   Note: Reaction included due to orthology and bidirectional BLAST with S. cerevisiae gene, added by getModelFromHomology

629. cerotic acid transport, ER membrane-lipid particle (y003684)
   cerotic acid [endoplasmic reticulum membrane] <-> cerotic acid [lipid particle]
   Note: Modeling reaction required for intercellular transport, gene unknown

630. fatty-acid--CoA ligase (cerotic acid), lipid particle (y002218)
   coenzyme A + ATP + cerotic acid -> diphosphate + AMP + hexacosanoyl-CoA  (lipid particle)
   Genes: YALI0E16016g
   Evidence: PMID 22345606
   Note: Reaction included due to orthology and bidirectional BLAST with S. cerevisiae gene, added by getModelFromHomology

631. cerotic acid transport, ER membrane-ER (y003938)
   cerotic acid [endoplasmic reticulum membrane] <-> cerotic acid [endoplasmic reticulum]
   Note: Modeling reaction required for intercellular transport, gene unknown

632. zymosteryl palmitoleate transport, ER membrane-cell envelope (y003927)
   zymosteryl palmitoleate [endoplasmic reticulum membrane] <-> zymosteryl palmitoleate [cell envelope]
   Note: Modeling reaction required for intercellular transport, gene unknown

633. zymosteryl ester hydrolase (16:1), cell envelope (y003262), EC 3.1.1.13
   H2O + zymosteryl palmitoleate -> H+ + zymosterol + palmitoleate  (cell envelope)
   Genes: YALI0E00528g or YALI0E32035g
   Evidence: PMID 15632184
   Note: Reaction included due to orthology and bidirectional BLAST with S. cerevisiae gene, added by getModelFromHomology

634. zymosterol transport (y002107)
   zymosterol [cell envelope] <-> zymosterol [cytoplasm]
   Note: Modeling reaction required for intercellular transport, gene unknown

635. zymosterol transport, cytoplasm-ER membrane (y003553)
   zymosterol [cytoplasm] <-> zymosterol [endoplasmic reticulum membrane]
   Note: Modeling reaction required for intercellular transport, gene unknown

636. zymosteryl oleate transport, ER membrane-cell envelope (y003928)
   zymosteryl oleate [endoplasmic reticulum membrane] <-> zymosteryl oleate [cell envelope]
   Note: Modeling reaction required for intercellular transport, gene unknown

637. zymosteryl ester hydrolase (18:1), cell envelope (y003263), EC 3.1.1.13
   H2O + zymosteryl oleate -> H+ + zymosterol + oleate  (cell envelope)
   Genes: YALI0E00528g or YALI0E32035g
   Evidence: PMID 15632184
   Note: Reaction included due to orthology and bidirectional BLAST with S. cerevisiae gene, added by getModelFromHomology

638. phosphate transport, ER-ER membrane (y003940)
   phosphate [endoplasmic reticulum] -> phosphate [endoplasmic reticulum membrane]
   Note: Modeling reaction required for intercellular transport, gene unknown

639. H+ transport, mitochondrion-mitochondrial membrane (y003957)
   H+ [mitochondrion] <-> H+ [mitochondrial membrane]
   Note: Modeling reaction required for intercellular transport, gene unknown

640. CMP transport, mitochondrion-mitochondrial membrane (y003959)
   CMP [mitochondrion] <-> CMP [mitochondrial membrane]
   Note: Modeling reaction required for intercellular transport, gene unknown

641. phosphate transport, mitochondrion-mitochondrial membrane (y003961)
   phosphate [mitochondrion] <-> phosphate [mitochondrial membrane]
   Note: Modeling reaction required for intercellular transport, gene unknown

642. diphosphate transport, mitochondrion-mitochondrial membrane (y003962)
   diphosphate [mitochondrion] <-> diphosphate [mitochondrial membrane]
   Note: Modeling reaction required for intercellular transport, gene unknown

643. phosphatidyl-L-serine transport, ER membrane-cytoplasm (y003987)
   phosphatidyl-L-serine [endoplasmic reticulum membrane] <-> phosphatidyl-L-serine [cytoplasm]
   Note: Modeling reaction required for intercellular transport, gene unknown

644. phosphatidylcholine transport, ER membrane-cytoplasm (y003996)
   phosphatidylcholine [endoplasmic reticulum membrane] <-> phosphatidylcholine [cytoplasm]
   Note: Modeling reaction required for intercellular transport, gene unknown

645. phosphatidylethanolamine transport, ER membrane-cytoplasm (y004005)
   phosphatidylethanolamine [endoplasmic reticulum membrane] <-> phosphatidylethanolamine [cytoplasm]
   Note: Modeling reaction required for intercellular transport, gene unknown

646. triglyceride transport, ER membrane-cytoplasm (y004038)
   triglyceride [endoplasmic reticulum membrane] <-> triglyceride [cytoplasm]
   Note: Modeling reaction required for intercellular transport, gene unknown

647. lysoPI acyltransferase, ER membrane (y102462), EC 2.3.-.-
   sn-2-acyl-1-lysophosphatidylinositol + acyl-CoA <-> 1-phosphatidyl-1D-myo-inositol + coenzyme A  (endoplasmic reticulum membrane)
   Genes: YALI0F02937g
   Evidence: PMID 22345606
   Note: Reaction included due to bidirectional BLAST with S. cerevisiae gene, collapsed lipid metabolism

648. lysoPC acyltransferase, mitochondrial membrane (y102812)
   1-acylglycerophosphocholine + acyl-CoA -> phosphatidylcholine + coenzyme A  (mitochondrial membrane)
   Note: Collapsed lipid metabolism

649. PI 3,5-P2 phosphatase (y103216), EC 3.1.3.-
   1-phosphatidyl-1D-myo-inositol 3,5-bisphosphate + H2O -> 1-phosphatidyl-1D-myo-inositol 3-phosphate + phosphate  (vacuolar membrane)
   Genes: YALI0E33099g and YALI0B22682g
   Evidence: PMID 22345606
   Note: Reaction included due to bidirectional BLAST with S. cerevisiae gene, collapsed lipid metabolism

650. lysoPA phosphatase, cytoplasm (y103240)
   1-acyl-sn-glycerol 3-phosphate + H2O -> 1-monoglyceride + phosphate  (cytoplasm)
   Genes: YALI0F26785g
   Evidence: PMID 22345606
   Note: Reaction included due to bidirectional BLAST with S. cerevisiae gene, collapsed lipid metabolism

651. lysoPA phosphatase, Golgi membrane (y103248), EC 3.1.3.-, 3.1.3.4
   1-acyl-sn-glycerol 3-phosphate + H2O -> 1-monoglyceride + phosphate  (Golgi membrane)
   Genes: YALI0B14531g
   Evidence: PMID 22345606
   Note: Reaction included due to bidirectional BLAST with S. cerevisiae gene, collapsed lipid metabolism

652. PA kinase, vacuolar membrane (y103340)
   phosphatidate + ATP <-> 1,2-diacylglycerol 3-diphosphate + ADP  (vacuolar membrane)
   Note: Collapsed lipid metabolism

653. fatty-acid--CoA ligase (octadecadienoate), ER membrane (y300010)
   linoleate + coenzyme A + ATP <-> linoleoyl-CoA + AMP + diphosphate  (endoplasmic reticulum membrane)
   Genes: YALI0D17864g
   Note: Manual curation from iYali4

654. fatty-acid--CoA ligase (octadecadienoate), lipid particle (y300011)
   linoleate + coenzyme A + ATP <-> linoleoyl-CoA + diphosphate + AMP  (lipid particle)
   Genes: YALI0D17864g
   Note: Manual curation from iYali4

655. fatty-acid--CoA ligase (octadecadienoate), peroxisome (y300012), EC 6.2.1.3
   linoleate + ATP + coenzyme A <-> linoleoyl-CoA + AMP + diphosphate  (peroxisome)
   Genes: YALI0E16016g
   Note: Manual curation from iYali4

656. DGPP phosphatase (y103232), EC 3.1.3.-, 3.1.3.4
   1,2-diacylglycerol 3-diphosphate + H2O -> phosphatidate + phosphate + H+  (Golgi membrane)
   Genes: YALI0B14531g
   Evidence: PMID 22345606
   Note: Reaction included due to bidirectional BLAST with S. cerevisiae gene, collapsed lipid metabolism

657. PA kinase, Golgi membrane (y103332)
   phosphatidate + ATP <-> 1,2-diacylglycerol 3-diphosphate + ADP  (Golgi membrane)
   Note: Collapsed lipid metabolism